# S-adenosylmethionine-diacylglycerol 3-amino-3-carboxypropyl transferase
KEGG ortholog K13622
Symbol: btaA

[Reactions catalysed]
1,2-Diacyl-sn-glycerol + S-Adenosyl-L-methionine <=> Diacylglycerylhomoserine + 5'-Methylthioadenosine (R09072)

[Pathways]
Glycerophospholipid metabolism (map00564)

[Cross-references]
COG: COG5379

[References]
Klug RM and Benning C. Two enzymes of diacylglyceryl-O-4'-(N,N,N,-trimethyl)homoserine biosynthesis are encoded by btaA and btaB in the purple bacterium Rhodobacter sphaeroides. Proc Natl Acad Sci U S A 98:5910-5 (2001) PMID:11331765
